Adcy5 (MGI:MGI:99673)
GO-CAM causal activity model. Organism: Mus musculus.

Annotated activities:
- Adcy5 has adenylate cyclase activity; occurs in heart [mutant phenotype: PMID 19574217]
- Adcy5 has adenylate cyclase activity; occurs in corpus striatum [mutant phenotype: PMID 12665504]
- Adcy5 has adenylate cyclase activity [direct assay: PMID 17593019]
- Adcy5 acts causally upstream of or within G protein-coupled adenosine receptor signaling pathway [genetic interaction: PMID 12223546]
- Adcy5 acts causally upstream of or within cAMP biosynthetic process [author statement supported by traceable reference: PMID 7766992]
- Adcy5 acts causally upstream of or within adenylate cyclase-activating G protein-coupled receptor signaling pathway (occurs in corpus striatum) [genetic interaction: PMID 12223546]
- Adcy5 acts causally upstream of or within locomotory behavior [mutant phenotype: PMID 12665504]
- Adcy5 acts causally upstream of or within adenylate cyclase-inhibiting dopamine receptor signaling pathway (occurs in corpus striatum) [genetic interaction: PMID 12223546]
- Adcy5 acts causally upstream of or within adenylate cyclase-activating dopamine receptor signaling pathway (occurs in corpus striatum) [genetic interaction: PMID 12223546]
- Adcy5 acts causally upstream of or within neuromuscular process controlling balance [mutant phenotype: PMID 12665504]
- Adcy5 has protein binding; input Ric8a [physical interaction: PMID 17593019]
- Adcy5 has scaffold protein binding; input Akap6; occurs in heart [physical interaction: PMID 19574217]
Other statements:
- Adcy5 (located in membrane) [direct assay: PMID 17593019]
- Adcy5 (located in plasma membrane (part of corpus striatum)) [direct assay: PMID 12665504]
- Adcy5 (located in plasma membrane) [author statement supported by traceable reference: PMID 7766992]